Regulon: BirA regulon
Species: Streptococcus gallolyticus UCN34
Database: RegPrecise 3
Biological process: Biotin biosynthesis
Effector: Biotin
Regulator family: BirA
Regulator locus tag: GALLO_0768
Regulog: BirA - Streptococcaceae
Regulator type: Transcription factor
Regulation mode: repressor
Size: 6 genes in 3 operons
Method: comparative genomics reconstruction; positions are relative to the first gene's start codon

Regulated operons:
- yemC-bioY2. Site: AGAGTTAAC-(16)-GTTGACTAA at -69 (score 8.2). Genes: yemC (GALLO_2102): Zinc finger protein; bioY2 (GALLO_2101): Substrate-specific component BioY of biotin ECF transporter.
- bioB-bioD-bioY2. Site: ACAGTTAAC-(16)-GTTAACTGT at -51 (score 8). Genes: bioB (GALLO_1916): Biotin synthase (EC 2.8.1.6); bioD (GALLO_1915): Dethiobiotin synthetase (EC 6.3.3.3); bioY2 (GALLO_1914): Substrate-specific component BioY of biotin ECF transporter.
- bioY. Site: TTAGTTAAC-(16)-GTTAACTAA at -52 (score 8.7). Genes: bioY (GALLO_1527): Substrate-specific component BioY of biotin ECF transporter.
